Relations of Homo sapiens INSYN1 in Comparative Toxicogenomics Database, through Pathway Commons

INSYN1 is affected by BKM120 [PMID 36139627]; all-trans-retinoic acid [PMID 23830798]; benzo[a]pyrene [PMID 27901495]; cisplatin [PMID 27392435]; doxorubicin [PMID 29803840]; lead(0) [PMID 28903495]; progesterone [PMID 21540246]; silicon dioxide [PMID 23806026]; sodium arsenite [PMID 34032870]; sotorasib [PMID 36139627]; trametinib [PMID 36139627]; triclosan [PMID 30510588]; valproic acid [PMID 25979313].